Pathway figure: Hypothesis on the mechanisms of HBsAg clearance in HIV/HBV coinfection
Paper: HBsAg loss in HIV/HBV coinfected patients: Hepatitis B cure insights and implications. Suling Chen, et al. Infect Dis Immun. 2025 Aug 14;5(4). PMC13277538, F2

Caption: Hypothesis on the mechanisms of HBsAg clearance in HIV/HBV coinfection. This diagram compares the immune pathways leading to HBsAg loss in HIV/HBV coinfection (left) and HBV monoinfection (right). In coinfection, HIV-driven CD4+ T cell depletion disrupts HBV-specific tolerance, and after ART, immune reconstitution clears HBV-infected hepatocytes, leading to transient hepatitis flares and eventual HBsAg clearance. In monoinfection, steroid priming followed by Peg-IFN-α reactivates the immune system, resulting in immune activation, hepatitis flares, and HBsAg clearance. Created with BioRender (https://biorender.com/) and permission has been obtained. HBsAg: Hepatitis B surface antigen; HBV: Hepatitis B virus; HIV: Human immunodeficiency virus; CD4+ T cells: Cluster of differentiation 4 positive T lymphocytes; ART: Antiretroviral therapy; Peg-IFN-α: Pegylated interferon alpha
